smox (ZFIN:ZDB-GENE-031201-3)
Organism: Danio rerio
Type: Gene Ontology causal activity model

Annotated activities:
- smox acts causally upstream of or within hemopoiesis [mutant phenotype: PMID 21571218]